(S)-Hydroxyhexanoyl-CoA (cpd03122) in ModelSEED biochemistry

formula C27H42N7O18P3S, charge -4, mass 878.0; SMILES CCC[C@H](O)CC(=O)SCCNC(=O)CCNC(=O)[C@H](O)C(C)(C)COP(=O)([O-])OP(=O)([O-])OC[C@H]1O[C@@H](n2cnc3c(N)ncnc32)[C@H](O)[C@@H]1OP(=O)([O-])[O-]; InChIKey VAAHKRMGOFIORX-IKTBLOROSA-J

Synonyms: (3S)-hydroxyhexanoyl-CoA; (S)-3-hydroxyhexanoyl-CoA; (S)-3-Hydroxyhexanoyl-CoA; (S)-3-hydroxyhexanoyl-coenzyme A(4-); 3-OH-hexanoyl-CoA; 3-OH-hexanoyl-CoA(4-); 3-hydroxyhexanoyl-CoA(4-); OH-hexanoyl-CoA

KEGG C05268; MetaCyc OH-HEXANOYL-COA; ChEBI 62075; BiGG 3hhcoa

Formed in:
- (S)-Hydroxyhexanoyl-CoA [inside] <=> (S)-Hydroxyhexanoyl-CoA [outside] (rxn31579)
Consumed in:
- NAD + (S)-Hydroxyhexanoyl-CoA <=> NADH + H+ + 3-Oxohexanoyl-CoA (rxn03249, EC 1.1.1.211, 1.1.1.35)
- (S)-Hydroxyhexanoyl-CoA <=> H2O + (2E)-Hexenoyl-CoA (rxn03250, EC 4.2.1.-, 4.2.1.17)